A compound

Properties:
Formula: C6H14O12P2
Exact mass: 339.9961
Mol weight: 340.12

Reactions:
this compound <=> Glycerone phosphate + D-Glyceraldehyde 3-phosphate (R01069, EC 4.1.2.40)
D-Tagatose 6-phosphate + ATP <=> this compound + ADP (R03236, EC 2.7.1.11, 2.7.1.144)
CTP + D-Tagatose 6-phosphate <=> CDP + this compound (R03237, EC 2.7.1.11)
UTP + D-Tagatose 6-phosphate <=> UDP + this compound (R03238, EC 2.7.1.11)
ITP + D-Tagatose 6-phosphate <=> IDP + this compound (R03239, EC 2.7.1.11)
ATP + D-Tagatopyranose 1-phosphate <=> ADP + this compound (R12940, EC 2.7.1.234)

Pathways:
Galactose metabolism (map00052)
Metabolic pathways (map01100)

This compound is D-Tagatose 1,6-bisphosphate.
KEGG compound C03785

Cross-references:
PubChem: 6535
ChEBI: 4250
J-GLOBAL: J2.748.254F
